Pathway figure: Immune-related features and pathways predictive of response to immune checkpoint blockade
Paper: Genomics of response to immune checkpoint therapies for cancer: implications for precision medicine. Jake R. Conway, et al. Genome Med. 2018;10:93. PMC6264032, F3
Text mining of the figure suggests these Homo sapiens genes: TGFB1, TGFB2, TGFB3, IFNG, JAK1, JAK2, JAK3, TYK2, SOAT1, STAT1, STAT2, STAT3, STAT4, STAT6, STAT5A, STAT5B, CD274, PDCD1LG2, IRF1

Caption: Immune-related features and pathways predictive of response to immune checkpoint blockade. Copy number amplifications of the JAK-2/PD-L1/2 regions, increased PD-L1 expression via an intact JAK-STAT pathway culminating in IRF-1 binding to the PD-L1 promoter, high MHC-I/II expression, and HLA variability all correlate with response to ICB. Elevated concentrations of effector and helper T cells and low concentrations of Tregs and TGFβ in the TME are also associated with response to ICB. HLA human leukocyte antigen, ICB immune checkpoint blockade, IRF-1 interferon regulatory factor 1, JAK-STAT janus kinase/signal transducers and activators of transcription, MHC major histocompatibility complex, PD-L1 programmed death ligand 1, TGFβ transforming growth factor beta, TME tumor microenvironment, Treg regulatory T cell
